MNXR175974: RXN-11273.c

Reaction: (-)-7,7-Dimethyl-2-methylenebicyclo[2.2.1]heptane (MNXM13285) + H2O (WATER) = (1S,2S,4R)-endo-fenchol (MNXM1371317)
Mass and charge balanced.
Compounds:
- (-)-7,7-Dimethyl-2-methylenebicyclo[2.2.1]heptane (MNXM13285; chebi:89044), C10H16, charge 0, SMILES C=C1CC2CCC1C2(C)C
- H2O (WATER; mnx:WATER), H2O, charge 0, SMILES [H]O[H]
- (1S,2S,4R)-endo-fenchol (MNXM1371317; chebi:15405), C10H18O, charge 0, SMILES CC1(C)[C@@H]2CC[C@@](C)(C2)[C@@H]1O

The same reaction in each source database:
- ModelSEED rxn21596 (RXN-11273.c): Fenchyl alcohol = H2O + alpha-fenchene
